Reaction: an 11-cis-retinal-[retinal-binding protein] + a retinochrome = an all-trans-retinal-[retinal-binding protein] + a metaretinochrome
Not balanced or not checked.

The same reaction in each source database:
- MetaCyc: a metaretinochrome + an all-trans-retinal-[retinal-binding protein] => an 11-cis-retinal-[retinal-binding protein] + a retinochrome
- ModelSEED: All-trans-retinal-RALBPs + Metaretinochromes = 11C-Retinal-RALBPs + Retinochromes

Names: metaretinochrome:all-trans-retinal-[retinal-binding protein] retinal transferase; RXN-13350.c

Source identifiers: MetaCyc RXN-13350, MetaCyc RXN-13353, ModelSEED rxn23610
MetaNetX MNXR118037
